4,4'-diapolycopenoate synthase
Rhea reaction RHEA:42380

Enzyme classification: EC 1.2.99.10, 4,4'-diapolycopenoate synthase
Equation: all-trans-4,4'-diapolycopene-4,4'-dial + 2 A + 2 H2O = all-trans-4,4'-diapolycopene-4,4'-dioate + 2 AH2 + 2 H(+)
Participants:
- all-trans-4,4'-diapolycopene-4,4'-dial [4,4'-diapolycopenedial]: CHEBI:62450; formula C30H36O2, charge 0; SMILES C/C(C=O)=C\C=C\C(C)=C\C=C\C(C)=C\C=C\C=C(C)\C=C\C=C(C)\C=C\C=C(/C)C=O
- 2 x A [hydrogen acceptor]: CHEBI:13193; formula R, charge 0; SMILES *
- 2 x H2O [water]: CHEBI:15377; formula H2O, charge 0; SMILES O
- all-trans-4,4'-diapolycopene-4,4'-dioate [4,4'-diapolycopenedioate]: CHEBI:79063; formula C30H34O4, charge -2; SMILES CC(/C=C/C=C(C)/C=C/C=C(\C)C(=O)[O-])=C\C=C\C=C(C)\C=C\C=C(C)\C=C\C=C(/C)C(=O)[O-]
- 2 x AH2 [hydrogen donor]: CHEBI:17499; formula H2R, charge 0; SMILES [H]*[H]
- 2 x H(+) [hydron]: CHEBI:15378; formula H, charge 1; SMILES [H+]
Reaction SMILES (left to right): C/C(C=O)=C\C=C\C(C)=C\C=C\C(C)=C\C=C\C=C(C)\C=C\C=C(C)\C=C\C=C(/C)C=O.*.*.[H]O[H].[H]O[H]>>CC(/C=C/C=C(C)/C=C/C=C(\C)C(=O)[O-])=C\C=C\C=C(C)\C=C\C=C(C)\C=C\C=C(/C)C(=O)[O-].[H]*[H].[H]*[H].[H+].[H+]
Status: approved, chemically balanced.
Cross-references: MetaCyc RXN-12225; KEGG R11914

Enzymes curated in Swiss-Prot (2 proteins, 2 organisms):
- Cytobacillus firmus (Bacillus firmus): crtNc, 4,4'-diapolycopene-4,4'-dial dehydrogenase (P0DPF0; experimental; PMID:25326460)
- Methylomonas sp: ald, 4,4'-diapolycopene aldehyde oxidase (Q4VKV0; curator inference; PMID:15933032)

Literature: PMID:15933032, PMID:25326460
